MNXR184855: reaction in the MetaNetX namespace

Reaction: (+)-sesamin + Flavin + 2 H2O = Reduced flavin + O2 + (+)-piperitol
Not balanced or not checked.
Compounds:
- (+)-sesamin (MNXM725948; chebi:66470), C20H18O6, charge 0, SMILES C1=CC2=C(C=C1[C@H]1OC[C@H]3[C@@H]1CO[C@@H]3C1=CC3=C(C=C1)OCO3)OCO2
- Flavin (MNXM729101; seedM:cpd11630), C12H9N4O2*, charge 0, SMILES [*]N1C2=CC(C)=C(C)C=C2N=C2C(=O)NC(=O)N=C21
- H2O (WATER; mnx:WATER), H2O, charge 0, SMILES [H]O[H]
- Reduced flavin (MNXM728242; seedM:cpd21035), C12H11N4O2*, charge 0, SMILES [*]N1C2=CC(C)=C(C)C=C2NC2C(=O)NC(=O)N=C21
- O2 (MNXM735438; chebi:15379), O2, charge 0, SMILES O=O
- (+)-piperitol (MNXM7909; chebi:141003), C20H20O6, charge 0, SMILES COC1=C(O)C=CC([C@H]2OC[C@H]3[C@@H]2CO[C@@H]3C2=CC3=C(C=C2)OCO3)=C1

The same reaction in each source database:
- ModelSEED rxn42906: O2 + Reduced flavin + (+)-piperitol = 2 H2O + H+ + Flavin + (+)-sesamin
